Reaction: H2O + 2,3-Dimethoxy-5-methyl-1,4-benzoquinone + 3-Methoxybenzyladenine <-> Adenine + Reduced acceptor + 3-Methoxybenzaldehyde (SABIO-RK)
MetaNetX Reaction: MNXR132832

Zea mays: cytokinin dehydrogenase (EC 1.5.99.12), CKX1 (Q9T0N8). Source: Catalytic reaction of cytokinin dehydrogenase: preference fro quinones as electron acceptors (PMID 14965342).
  H2O + 2,3-Dimethoxy-5-methyl-1,4-benzoquinone + 3-Methoxybenzyladenine => 3-Methoxybenzaldehyde + Reduced acceptor + Adenine; rate law Ternary Complex Mechanism; recombinant; pH 6.5, 37 °C; kcat 0.2 s^-1, concentration(2,3-Dimethoxy-5-methyl-1,4-benzoquinone) 0.0005 M, concentration(unknown compound) 4.5e-09 to 7.3e-07 M, concentration(3-Methoxybenzyladenine) 0.00015 M